Pruvanserin (USAN/INN)
KEGG drug D06632

Properties
Formula: C22H21FN4O
Exact mass: 376.1699
Mol weight: 376.4267

Efficacy
Antidepressant, Antipsychotic, Serotonin receptor antagonist

Targets
HTR2A

Pathways of the targets
Calcium signaling pathway (hsa04020)
Neuroactive ligand-receptor interaction (hsa04080)
Serotonergic synapse (hsa04726)

Classification
Target-based classification of drugs > G Protein-coupled receptors > Rhodopsin family > Serotonin > 5-HT2A-receptor > Pruvanserin

Comment
Insomnia, major depression, and schizophrenia
Chemical structure group: DG01278

Cross-references
CAS: 443144-26-1
PubChem: 47208283
ChEMBL: CHEMBL1215661
LigandBox: D06632
